Drug: Maytansine (USAN)
KEGG drug D04864

Properties:
- Formula: C34H46ClN3O10
- Exact mass: 691.2872
- Mol weight: 692.1961
- Source: Maytenus

Efficacy:
- Antineoplastic, Tubulin polymerization inhibitor

Pathways of the targets:
- Gap junction (hsa04540)

Classification:
- Target-based classification of drugs > Not elsewhere classified > Cellular process > Cytoskeleton > TUBB

Comment:
- maytansinoid
- Same as: C10606

Cross-references:
- CAS: 35846-53-8
- PubChem: 47206638
- ChEBI: 6701
- PDB-CCD: 3GT[PDBj]
- LigandBox: D04864
- NIKKAJI: J282.023D
